ARPC1B (actin related protein 2/3 complex, subunit 1B, 41kDa)
Signalling relations curated in SPIKE. Organism: Homo sapiens.

Member of: ARP2/3 (complex)
Upstream: MIR204 inhibits (-) ARPC1B. Real-Time RT-PCR [Lee 2010, PMID 20369013]
Upstream: MYC inhibits (-) ARPC1B by transcription regulation. MYC putative target genes [Zeller 2006, PMID 17093053]
Interacts with: ACTR3B (Y2H) [PMID 17145710, 17353931]; ACTR2 (IP) [PMID 16189514]; WAS [PMID 11943145]; WASL [PMID 11943145]; ANGPTL4 (IP) [PMID 17353931]